Pathway: fatty acid biosynthesis
Organism: Mannheimia succiniciproducens (strain KCTC 0769BP / MBEL55E)

Class: Lipid metabolism

Member: Acyl carrier protein, gene acpP (MS1875), UniProt Q65RC8
  Location: Cytoplasm
  Function: Carrier of the growing fatty acid chain in fatty acid biosynthesis.
  Evidence for the pathway: by sequence model
Member: 3-hydroxydecanoyl-[acyl-carrier-protein] dehydratase, gene fabA (MS1194), UniProt Q65TA9, EC 4.2.1.59, 5.3.3.14
  a (3R)-hydroxyacyl-[ACP] = a (2E)-enoyl-[ACP] + H2O [RHEA:13097]
  (3R)-hydroxydecanoyl-[ACP] = (2E)-decenoyl-[ACP] + H2O [RHEA:41860]
  (2E)-decenoyl-[ACP] = (3Z)-decenoyl-[ACP] [RHEA:23568]
  Location: Cytoplasm
  Function: Necessary for the introduction of cis unsaturation into fatty acids. Catalyzes the dehydration of (3R)-3-hydroxydecanoyl-ACP to E-(2)-decenoyl-ACP and then its isomerization to Z-(3)-decenoyl-ACP. Can catalyze the dehydratase reaction for beta-hydroxyacyl-ACPs with saturated chain lengths up to 16:0, being most active on intermediate chain length.
  Evidence for the pathway: by sequence model
